Adenosylcobalamin biosynthesis in Cutibacterium acnes (strain DSM 16379 / KPA171202) (Propionibacterium acnes)

Class: Cofactor biosynthesis

Member: Cobyric acid synthase, gene cobQ (PPA0419), UniProt Q6AAP6
  Function: Catalyzes amidations at positions B, D, E, and G on adenosylcobyrinic A,C-diamide. NH(2) groups are provided by glutamine, and one molecule of ATP is hydrogenolyzed for each amidation.
  Evidence for the pathway: by sequence model
